Operon: gnsB
Organism: Escherichia coli K-12 MG1655
Source: RegulonDB 14.5
Location: 1637609-1637782, reverse strand
Promoter sequences: the transcription start is the capital letter

Genes in order:
1. gnsB (b1550): Qin prophage; protein GnsB

Transcription units:
- gnsB, from promoter gnsBp, start -64 from gnsB, sequence tgtgtaaaatttagactatcgtatgttgattattgcgatgtttcatcttatcttttacacGtttgcaccatataatcgact. Weak evidence.
